# CACNA1E
Organism: Homo sapiens
Protein name: Voltage-dependent R-type calcium channel subunit alpha-1E

Ligands in cell-cell communication lists:
SYT1 (Synaptotagmin-1): listed by NicheNet v2